MNXR164732: reaction in the MetaNetX namespace

Reaction: UDP + H(+) + eugenyl-O-beta-D-glucopyranoside = UDP-alpha-D-glucose + eugenol
Mass and charge balanced.
EC numbers: 2.4.1

The same reaction in each source database:
- MetaCyc RXN-20313: UDP-alpha-D-glucose + eugenol => eugenyl-O-beta-D-glucopyranoside + UDP + H+
